(Gal)1 (GalNAc)1 (GlcNAc)1 (Cer)1
KEGG glycan G03226

## Properties
- Mass: 568.5 (Cer)
- Composition: (Gal)1 (GalNAc)1 (GlcNAc)1 (Cer)1

## Cross-references
- CCSD
- GlyTouCan: G55728EM
- JCGGDB: JCGG-STR027301
